Reaction: hydrogenselenide + O-acetyl-L-serine = acetate + L-selenocysteine
Mass and charge balanced.
Compounds:
- hydrogenselenide (MNXM1368697; chebi:29317), HSe, charge -1, SMILES [H][Se-]
- O-acetyl-L-serine (MNXM418; chebi:58340), C5H9NO4, charge 0, SMILES CC(=O)OC[C@H]([NH3+])C(=O)[O-]
- acetate (MNXM26; chebi:30089), C2H3O2, charge -1, SMILES CC(=O)[O-]
- L-selenocysteine (MNXM732923; chebi:57843), C3H7NO2Se, charge 0, SMILES [NH3+][C@@H](C[SeH])C(=O)[O-]

The same reaction in each source database:
- BiGG: Acetate + 2 H+ + Selenocysteine = O-Acetyl-L-serine + Selenide
- BiGG: Acetate + Selenocysteine = O-Acetyl-L-serine + Selenide
- KEGG: O-Acetyl-L-serine + Hydrogen selenide <=> L-Selenocysteine + Acetate
- MetaCyc: O-acetyl-L-serine + hydrogen selenide => L-selenocysteine + acetate + H+
- ModelSEED: O-Acetyl-L-serine + Selenide = Acetate + Selenocysteine

Names: O3-Acetyl-L-serine acetate-lyase (adding hydrogen sulfide), cytosol; O3-Acetyl-L-serine acetate-lyase (adding hydrogen sulfide); O3-Acetyl-L-serine acetate-lyase (adding hydrogen sulfide), chloroplast; O3-Acetyl-L-serine acetate-lyase (adding hydrogen sulfide), mitochondria; O3-acetyl-L-serine acetate-lyase (adding hydrogen sulfide); R03601; RXN-12726.c; R_ACSERLh; R_ACSERLm; cysteine synthase
EC numbers: 2.5.1.47 (cysteine synthase)
Source identifiers: BiGG ACSERL, BiGG ACSERL_c, BiGG ACSERL_h, BiGG ACSERL_m, BiGG ACSERLh, BiGG ACSERLm, KEGG R03601, MetaCyc RXN-12726, ModelSEED rxn02571, ModelSEED rxn23132, ModelSEED rxn35479, ModelSEED rxn35480
MetaNetX MNXR152862
